TDP2: innate immunity interactions
Curated in InnateDB. Organism: Homo sapiens.

- TRAF6 physically interacts with TDP2 (physical interaction). anti tag coimmunoprecipitation, kidney cell line, PMID 10764746